IL22
Organism: Homo sapiens
Protein name: Interleukin-22

Ligands in cell-cell communication lists:
IL22RA2 (Interleukin-22 receptor subunit alpha-2): listed by HPMR (via LIANA); most lists have ligand and receptor the other way round